iLJ478: Fatty Acid Synthesis
Organism: Thermotoga maritima MSB8
20 reactions and 8 genes.

reaction | equation | compartment | EC | gene rule | PMID
Acetyl-CoA carboxylase | Acetyl-CoA + ATP + Bicarbonate => ADP + H+ + Malonyl CoA + Phosphate | cytosol | 6.4.1.2 | TM0716 and TM0717 | -
Malonyl-CoA-ACP transacylase | Acyl carrier protein + Malonyl CoA <=> Coenzyme A + Malonyl-[acyl-carrier protein] | cytosol | 2.3.1.85, 2.3.1.86, 2.3.1.0, 2.3.1.39, 2.3.1.- | TM0798 | -
Beta-ketoacyl-ACP synthase | Acetyl-ACP + H+ + Malonyl-[acyl-carrier protein] => Acyl carrier protein + Acetoacetyl-ACP + CO2 | cytosol | 2.3.1.180, 2.3.1.85, 2.3.1.86, 2.3.1.179, 2.3.1.-, 2.3.1.41 | TM0802 | -
Acetyl-CoA ACP transacylase | Acyl carrier protein + Acetyl-CoA => Acetyl-ACP + Coenzyme A | cytosol | 2.3.1.180, 2.3.1.85, 2.3.1.86, 2.3.1.179, 2.3.1.-, 2.3.1.38, 2.3.1.41 | TM0802 | -
Fatty acid biosynthesis (n-C10:0) | Acetoacetyl-ACP + 11 H+ + 3 Malonyl-[acyl-carrier protein] + 8 Nicotinamide adenine dinucleotide phosphate - reduced => 3 Acyl carrier protein + 3 CO2 + Decanoyl-ACP (n-C10:0ACP) + 4 H2O + 8 Nicotinamide adenine dinucleotide phosphate | cytosol | - | TM0798 and TM0802 and (TM1724 or TM1169) and TM0800 and fabZ | -
Fatty acid biosynthesis (n-C12:0) | Decanoyl-ACP (n-C10:0ACP) + 3 H+ + Malonyl-[acyl-carrier protein] + 2 Nicotinamide adenine dinucleotide phosphate - reduced => Acyl carrier protein + CO2 + Dodecanoyl-ACP (n-C12:0ACP) + H2O + 2 Nicotinamide adenine dinucleotide phosphate | cytosol | - | TM0798 and TM0802 and (TM1724 or TM1169) and TM0800 and fabZ | -
Fatty acid biosynthesis (n-C14:0) | Dodecanoyl-ACP (n-C12:0ACP) + 3 H+ + Malonyl-[acyl-carrier protein] + 2 Nicotinamide adenine dinucleotide phosphate - reduced => Acyl carrier protein + CO2 + H2O + Myristoyl-ACP (n-C14:0ACP) + 2 Nicotinamide adenine dinucleotide phosphate | cytosol | - | TM0798 and TM0802 and (TM1724 or TM1169) and TM0800 and fabZ | -
Fatty acid biosynthesis (n-C16:0) | 3 H+ + Malonyl-[acyl-carrier protein] + Myristoyl-ACP (n-C14:0ACP) + 2 Nicotinamide adenine dinucleotide phosphate - reduced => Acyl carrier protein + CO2 + H2O + 2 Nicotinamide adenine dinucleotide phosphate + Palmitoyl-ACP (n-C16:0ACP) | cytosol | - | TM0798 and TM0802 and (TM1724 or TM1169) and TM0800 and fabZ | -
Fatty acid biosynthesis (n-C18:1) | 2 H+ + Malonyl-[acyl-carrier protein] + Nicotinamide adenine dinucleotide phosphate - reduced + Palmitoyl-ACP (n-C16:0ACP) => Acyl carrier protein + CO2 + H2O + Nicotinamide adenine dinucleotide phosphate + Cis-octadec-11-enoyl-[acyl-carrier protein] (n-C18:1) | cytosol | - | TM0798 and TM0802 and (TM1724 or TM1169) and TM0800 and fabZ | -
Fatty acid biosynthesis (n-C18:0) | 3 H+ + Malonyl-[acyl-carrier protein] + 2 Nicotinamide adenine dinucleotide phosphate - reduced + Palmitoyl-ACP (n-C16:0ACP) => Acyl carrier protein + CO2 + H2O + 2 Nicotinamide adenine dinucleotide phosphate + Octadecanoyl-ACP (n-C18:0ACP) | cytosol | - | TM0798 and TM0802 and (TM1724 or TM1169) and TM0800 and fabZ | -
Fatty acid biosynthesis (n-C20:1) | 2 H+ + Malonyl-[acyl-carrier protein] + Nicotinamide adenine dinucleotide phosphate - reduced + Octadecanoyl-ACP (n-C18:0ACP) => Acyl carrier protein + Cis-eicosa-11-enoyl-[acyl-carrier protein] (n-C20:1) + CO2 + H2O + Nicotinamide adenine dinucleotide phosphate | cytosol | - | TM0798 and TM0802 and (TM1724 or TM1169) and TM0800 and fabZ | -
Fatty acid biosynthesis (n-C20:0) | 3 H+ + Malonyl-[acyl-carrier protein] + 2 Nicotinamide adenine dinucleotide phosphate - reduced + Octadecanoyl-ACP (n-C18:0ACP) => Acyl carrier protein + Eicosanoyl-ACP (n-C20:0) + CO2 + H2O + 2 Nicotinamide adenine dinucleotide phosphate | cytosol | - | TM0798 and TM0802 and (TM1724 or TM1169) and TM0800 and fabZ | -
Fatty acid biosynthesis (n-C22:0) | Eicosanoyl-ACP (n-C20:0) + 3 H+ + Malonyl-[acyl-carrier protein] + 2 Nicotinamide adenine dinucleotide phosphate - reduced => Acyl carrier protein + Docosanoyl-ACP (n-C22:0) + CO2 + H2O + 2 Nicotinamide adenine dinucleotide phosphate | cytosol | - | TM0798 and TM0802 and (TM1724 or TM1169) and TM0800 and fabZ | -
Fatty acid biosynthesis (n-C24:0) | Docosanoyl-ACP (n-C22:0) + 3 H+ + Malonyl-[acyl-carrier protein] + 2 Nicotinamide adenine dinucleotide phosphate - reduced => Acyl carrier protein + CO2 + H2O + Tetracosanoyl-ACP (n-C24:0) + 2 Nicotinamide adenine dinucleotide phosphate | cytosol | - | TM0798 and TM0802 and (TM1724 or TM1169) and TM0800 and fabZ | -
Fatty acid biosynthesis (n-C22:1) | Eicosanoyl-ACP (n-C20:0) + 2 H+ + Malonyl-[acyl-carrier protein] + Nicotinamide adenine dinucleotide phosphate - reduced => Acyl carrier protein + Dosa-11-enoyl-ACP (n-C20:1) + CO2 + H2O + Nicotinamide adenine dinucleotide phosphate | cytosol | - | TM0798 and TM0802 and (TM1724 or TM1169) and TM0800 and fabZ | -
Fatty acid biosynthesis (n-C18:2) | H+ + Malonyl-[acyl-carrier protein] + Palmitoyl-ACP (n-C16:0ACP) => Acyl carrier protein + CO2 + H2O + Octadecynoyl ACP n C182ACP | cytosol | - | TM0798 and TM0802 and (TM1724 or TM1169) and TM0800 and fabZ | -
3-hydroxy-octadecanoyl-ACP synthesis | 2 H+ + Malonyl-[acyl-carrier protein] + Nicotinamide adenine dinucleotide phosphate - reduced + Palmitoyl-ACP (n-C16:0ACP) => (R)-3-Hydroxyoctadecanoyl-[acyl-carrier protein] + Acyl carrier protein + CO2 + Nicotinamide adenine dinucleotide phosphate | cytosol | - | TM0798 and TM0802 and (TM1724 or TM1169) and TM0800 and fabZ | -
Fatty acid biosynthesis (n-C16:1) | 2 H+ + Malonyl-[acyl-carrier protein] + Myristoyl-ACP (n-C14:0ACP) + Nicotinamide adenine dinucleotide phosphate - reduced => Acyl carrier protein + CO2 + H2O + Cis-hexadec-9-enoyl-[acyl-carrier protein] (n-C16:1) + Nicotinamide adenine dinucleotide phosphate | cytosol | - | TM0798 and TM0802 and (TM1724 or TM1169) and TM0800 and fabZ | -
3-hydroxy-palmetoyl-ACP synthesis | 2 H+ + Malonyl-[acyl-carrier protein] + Myristoyl-ACP (n-C14:0ACP) + Nicotinamide adenine dinucleotide phosphate - reduced => R-3-hydroxypalmitoyl-[acyl-carrier protein] + Acyl carrier protein + CO2 + Nicotinamide adenine dinucleotide phosphate | cytosol | - | TM0798 and TM0802 and (TM1724 or TM1169) and TM0800 and fabZ | -
Fatty acid biosynthesis (n-C14:1) | Dodecanoyl-ACP (n-C12:0ACP) + 2 H+ + Malonyl-[acyl-carrier protein] + Nicotinamide adenine dinucleotide phosphate - reduced => Acyl carrier protein + CO2 + H2O + Nicotinamide adenine dinucleotide phosphate + Cis-tetradec-7-enoyl-[acyl-carrier protein] (n-C14:1) | cytosol | - | TM0798 and TM0802 and (TM1724 or TM1169) and TM0800 and fabZ | -